Enzyme: GRK3
Organism: Homo sapiens
Modification: phosphorylation
Protein name: G protein-coupled receptor kinase 3

Substrates and sites (the sources may list a subunit or partner of the modifying enzyme):
1. ADRB2: Ser355 [PhosphoSite, phosphoELM]; Ser356 [PhosphoSite, phosphoELM]
2. BDKRB2: Ser366 [HPRD, KEA, PhosphoSite, SIGNOR, phosphoELM; PMID 11517230]; Ser373 [HPRD, KEA, PhosphoSite, SIGNOR, phosphoELM; PMID 11517230]; Ser375 [HPRD, KEA, PhosphoSite, SIGNOR, phosphoELM; PMID 11517230]
3. CCR5: Ser336 [HPRD, KEA, PhosphoSite, SIGNOR, phosphoELM; PMID 10085131, 12403770]; Ser337 [HPRD, KEA, PhosphoSite, SIGNOR, phosphoELM; PMID 10085131]; Ser342 [HPRD, KEA, PhosphoSite, SIGNOR, phosphoELM; PMID 10085131]; Ser349 [HPRD, KEA, PhosphoSite, SIGNOR, phosphoELM; PMID 10085131]
4. CHRM2: Ser232 [PhosphoSite, phosphoELM]; Ser234 [PhosphoSite, phosphoELM]; Ser250 [PhosphoSite, phosphoELM]; Ser251 [PhosphoSite, phosphoELM]; Thr271 [PhosphoSite, phosphoELM]; Ser282 [PhosphoSite, phosphoELM]; Ser283 [PhosphoSite, phosphoELM]; Ser286 [PhosphoSite, phosphoELM]; Thr287 [PhosphoSite, phosphoELM]; Ser288 [PhosphoSite, phosphoELM]; Ser290 [PhosphoSite, phosphoELM]; Ser294 [PhosphoSite, phosphoELM]; Thr302 [PhosphoSite, phosphoELM]; Thr307 [PhosphoSite, phosphoELM]; Ser309 [PhosphoSite, phosphoELM]; Thr310 [PhosphoSite, phosphoELM]; Ser311 [PhosphoSite, phosphoELM]
5. MC4R: Thr312 [HPRD, PhosphoSite, phosphoELM]; Ser329 [HPRD, PhosphoSite, phosphoELM]; Ser330 [HPRD, PhosphoSite, phosphoELM]
6. OPRD1: Thr361 [PhosphoSite]; Ser363 [PhosphoSite]
7. OPRL1: Ser346 [PhosphoSite]; Ser351 [PhosphoSite]; Thr362 [PhosphoSite]; Ser363 [PhosphoSite]
8. OPRM1: Thr182 [HPRD, KEA, SIGNOR; PMID 11060299]; Thr275 [HPRD]
9. SSTR2: Ser341 [PhosphoSite]; Ser343 [PhosphoSite]
10. TBXA2R: Ser239 [NCI-PID, PhosphoSite, SIGNOR; PMID 10085139, 16956790]; Ser357 [PhosphoSite, SIGNOR; PMID 16956790]